Nuclear Respiratory Factor-1, a Novel SMAD4 Binding Protein, Represses TGF-β/SMAD4 Signaling by Functioning as a Transcriptional Cofactor.
Source: Biofactoid, through Pathway Commons. Organism: Homo sapiens.
The pairs below are inferred automatically from reactions and complexes. Any citations are for those, not for the pair itself.

Relations between its molecules:
SMAD4 controls expression of CDKN2B [PMID 11013220, 11283613, 11283614, 11804592, 15241418, 16959612 and 1 more].
NRF1 interacts with SMAD4.

Genes (3): CDKN2B, NRF1, SMAD4